LNCSRLR (Homo sapiens): relations recorded in Comparative Toxicogenomics Database

LNCSRLR is affected by aristolochic acid A [PMID 33212167].